Organism: Homo sapiens

Steps (the source gives no order; links and order are inferred where one step's product is used by another):

Step 1. Complex assembly
Reaction: 2 EPHB1-2 + 2 Ephrin B1 (EFNB1) => Ephrin B1/EPHB1-2 {active, form 2}
Compartment: integral to membrane
Activated by: the process cell-cell signaling
Where:
  EPHB1-2 = any of EPHB1, EphB2
  Ephrin B1/EPHB1-2 {active, form 2} = complex of 2 Ephrin B1 (EFNB1), 2 EPHB1-2
PMID: 8755474, 8878483, 7973638
Next: step 11, step 3, step 4, step 12, step 6, step 8

Step 2. Complex assembly
Reaction: Ephrin B1/EPHB1-2/Src Family Kinases {active} [membrane raft] => Src family kinases + Ephrin B1/EPHB1-2 {active, form 2} [integral to membrane]
Catalysed by: FAP1 (PTPN13)
Where:
  Ephrin B1/EPHB1-2/Src Family Kinases {active} = complex of 2 EPHB1-2, Src Family Kinases-active (LCK) {active}, 2 Ephrin B1 (EFNB1) {O4'-phospho-L-tyrosine}
  Src Family Kinases-active (LCK) {active} = any of Fgr {active, O4'-phospho-L-tyrosine at 412}, Lyn {active, O4'-phospho-L-tyrosine at 396}, Lck {active, O4'-phospho-L-tyrosine at 393}, Yes (YES1) {active, O4'-phospho-L-tyrosine at 425}, Blk {active, O4'-phospho-L-tyrosine at 388}, Hck {active, O4'-phospho-L-tyrosine at 410}, Src {active, O4'-phospho-L-tyrosine at 419}, Fyn {active, O4'-phospho-L-tyrosine at 420}
  Src family kinases = any of Fgr, Lyn, Lck, Yes (YES1), Blk, Hck, Src, Fyn
PMID: 11983165
Next: step 11, step 3, step 4, step 12, step 6, step 8

Step 3.
Reaction: Src family kinases => Src Family Kinases-active (LCK) {active} [integral to membrane]
Catalysed by: Ephrin B1/EPHB1-2 {active, form 2} [integral to membrane]
PMID: 11983165
Next: step 4

Step 4.
Reaction: Ephrin B1/EPHB1-2 {active, form 2} => Ephrin B1/EPHB1-2 {active, form 1}
Compartment: integral to membrane
Catalysed by: Src Family Kinases-active (LCK) {active}
Where:
  Ephrin B1/EPHB1-2 {active, form 1} = complex of 2 EPHB1-2, 2 Ephrin B1 (EFNB1) {O4'-phospho-L-tyrosine}
PMID: 11983165
Next: step 5, angiogenesis, endothelial cell migration

Step 5. Complex assembly
Reaction: Ephrin B1/EPHB1-2 {active, form 1} [integral to membrane] + NCK2 => Ephrin B1/EPHB1-2/NCK2 {active} [integral to membrane]
Where:
  Ephrin B1/EPHB1-2/NCK2 {active} = complex of NCK2, 2 EPHB1-2, 2 Ephrin B1 (EFNB1) {O4'-phospho-L-tyrosine}
PMID: 11557983
Next: regulation of stress fiber assembly, regulation of focal adhesion formation

Step 6. Complex assembly
Reaction: Tiam1 [cytoplasm] + Ephrin B1/EPHB1-2 {active, form 2} [integral to membrane] => Ephrin B1/EPHB1-2/Tiam1 {active} [integral to membrane]
Where:
  Ephrin B1/EPHB1-2/Tiam1 {active} = complex of 2 Ephrin B1 (EFNB1), Tiam1, 2 EPHB1-2
PMID: 14988728
Next: step 7

Step 7.
Reaction: RAC1/GDP {inactive, form 1} + GTP => GDP + RAC1/GTP {active, form 1}
Catalysed by: Ephrin B1/EPHB1-2/Tiam1 {active} [integral to membrane]
Where:
  RAC1/GDP {inactive, form 1} = complex of Rac1, GDP
  RAC1/GTP {active, form 1} = complex of Rac1, GTP
PMID: 14988728
Next: chemotaxis, cell adhesion, neuron projection morphogenesis, endothelial cell migration

Step 8.
Reaction: TAK1 (MAP3K7) => TAK1 (MAP3K7) {active}
Catalysed by: Ephrin B1/EPHB1-2 {active, form 2} [integral to membrane]
PMID: 12709432
Next: step 9

Step 9.
Reaction: MKK4 (MAP2K4) => MKK4 (MAP2K4) {active, O-phospho-L-serine at 257, O-phospho-L-threonine at 261}
Catalysed by: TAK1 (MAP3K7) {active}
PMID: 12709432
Next: step 10

Step 10.
Reaction: Jnk1 (MAPK8) => Jnk1 (MAPK8) {active, O-phospho-L-threonine at 183, O4'-phospho-L-tyrosine at 185}
Catalysed by: MKK4 (MAP2K4) {active, O-phospho-L-serine at 257, O-phospho-L-threonine at 261}
PMID: 12709432

Step 11.
Reaction: PI3K {form 2} => PI3K {active, form 1}
Catalysed by: Ephrin B1/EPHB1-2 {active, form 2} [integral to membrane]
Where:
  PI3K {form 2} = complex of P110-alpha (PIK3CA), PIK3R1
  PI3K {active, form 1} = complex of P110-alpha (PIK3CA), PIK3R1
PMID: 14576067
Next: cell adhesion, endothelial cell migration

Step 12. Complex assembly
Reaction: RGS3 + Ephrin B1/EPHB1-2 {active, form 2} [integral to membrane] => Ephrin B1/EPHB1-2/RGS3 {active} [integral to membrane]
Where:
  Ephrin B1/EPHB1-2/RGS3 {active} = complex of RGS3, 2 Ephrin B1 (EFNB1), 2 EPHB1-2
PMID: 11301003
Next: chemotaxis

Step 13. Complex assembly
Reaction: 2 Ephrin B2 (EFNB2) + 2 EPHB4 => Ephrin B2/EPHB4 {active}
Compartment: integral to membrane
Activated by: the process cell-cell signaling
Where:
  Ephrin B2/EPHB4 {active} = complex of 2 Ephrin B2 (EFNB2), 2 EPHB4 {O4'-phospho-L-tyrosine}
PMID: 8761303, 8918835
Next: endothelial cell migration, endothelial cell proliferation

Step 14. Transport
Reaction: Ephrin B1 (EFNB1) [integral to membrane] => Ephrin B1 (EFNB1) [early endosome]
Catalysed by: DNM1
PMID: 15351694

Step 15. Complex assembly
Reaction: 2 EPHB1-2 + 2 Ephrin B2 (EFNB2) => Ephrin B2/EPHB1-2 {active}
Compartment: integral to membrane
Activated by: the process cell-cell signaling
Where:
  Ephrin B2/EPHB1-2 {active} = complex of 2 Ephrin B2 (EFNB2), 2 EPHB1-2
PMID: 8755474, 7973638

Members (26): BLK, DNM1, EFNB1, EFNB2, EPHB1, EPHB2, EPHB4, FGR, FYN, HCK, ITGA2B, ITGB3, LCK, LYN, MAP2K4, MAP3K7, MAPK8, NCK2, PIK3CA, PIK3R1, PTPN13, RAC1, RGS3, SRC, TIAM1, YES1

Name of the pathway: Ephrin B reverse signaling
NCI-Nature Pathway Interaction Database ephrinbrevpathway

Outcomes:
- chemotaxis: inhibitors (-): Ephrin B1/EPHB1-2/RGS3 {active}
- endothelial cell proliferation: activated by: Ephrin B2/EPHB4 {active}
- regulation of stress fiber assembly: inhibitors (-): Ephrin B1/EPHB1-2/NCK2 {active}
- endothelial cell migration: activated by: Ephrin B1/EPHB1-2 {active, form 1}
- endothelial cell migration: activated by: Ephrin B2/EPHB4 {active}
- neuron projection morphogenesis: activated by: RAC1/GTP {active, form 1}
- cell adhesion: activated by: platelet activation
- cell adhesion: activated by: alphaIIb/beta3 Integrin
- cell adhesion: activated by: PI3K {active, form 1}
- angiogenesis: activated by: Ephrin B1/EPHB1-2 {active, form 1}
- regulation of focal adhesion formation: inhibitors (-): Ephrin B1/EPHB1-2/NCK2 {active}